MNXR132446: reaction in the MetaNetX namespace

Reaction: Enzyme-ligand complex (MNXM162296) = Threonine deaminase (MNXM165180) + L-isoleucine (MNXM728337)
Not balanced or not checked.
Compounds:
- Enzyme-ligand complex (MNXM162296; sabiorkM:29030)
- Threonine deaminase (MNXM165180; sabiorkM:29606)
- L-isoleucine (MNXM728337; chebi:58045), C6H13NO2, charge 0, SMILES CC[C@H](C)[C@H]([NH3+])C(=O)[O-]

The same reaction in each source database:
- SABIO-RK 13902: Isoleucine + Threonine deaminase = Enzyme-ligand complex
